EC 5.1.1.18: serine racemase (BRENDA) (part 5 of 6)
Reaction: L-serine = D-serine

Protein in Arabidopsis thaliana: SR (Q2PGG3) [Fujitani 2006]; expression is not induced by L- and D-serine, light irradiation, biotic and abiotic stress [Sugimoto 2009]
Natural substrates and products in Arabidopsis thaliana: L-serine -> D-serine [Fujitani 2006]
Substrates and products in Arabidopsis thaliana: L-alanine -> D-alanine (13% of the activity with L-serine) [Fujitani 2006]; L-arginine -> D-arginine (7% of the activity with L-serine) [Fujitani 2006]; L-glutamine -> D-glutamine (4.5% of the activity with L-serine) [Fujitani 2006]; L-serine -> D-serine (highly specific for) [Fujitani 2006]; the bifunctional enzyme catalyzes not only serine racemization but also dehydration of serine to pyruvate [Fujitani 2006]
Cofactors in Arabidopsis thaliana: pyridoxal 5'-phosphate (required, bound through a Schiff base, conserved binding site structure involving Lys59, Phe58, Gly238, Ser314, and Asn86, overview) [Fujitani 2006]
Metals and ions in Arabidopsis thaliana: Ca2+ (activates optimally 3.6fold at 1 mM) [Fujitani 2006]; Fe2+ (activates 1.4fold at 1 mM) [Fujitani 2006]; Mg2+ (activates 2.9fold at 1 mM) [Fujitani 2006]; Mn2+ (activates 3.0fold at 1 mM, synergy between Mg2+ and ATP on activity) [Fujitani 2006]; the enzyme requires divalent cations, effects of metal ions on the enzyme's dehydration activity, overview [Fujitani 2006]
Activators (+) in Arabidopsis thaliana: ATP (activates, synergy between Mg2+ and ATP on activity) [Fujitani 2006]
Inhibitors (-) in Arabidopsis thaliana: hydroxylamine [Fujitani 2006]; no inhibition by EDTA of the racemase activity [Fujitani 2006]; Ni2+ [Fujitani 2006]; Zn2+ [Fujitani 2006]
KM in Arabidopsis thaliana: kinetics of the bifunctional enzyme, overview [Fujitani 2006]
Source tissue in Arabidopsis thaliana: ubiquitous tissue expression of the enzyme [Fujitani 2006]; leaf (developing leaf) [Sugimoto 2009]; strong expression in elongating and developing cells [Sugimoto 2009]; root (tip regions of primary and lateral root) [Sugimoto 2009]; shoot (shoot meristem) [Sugimoto 2009]
Subunits in Arabidopsis thaliana: dimer (2 * 35000, about, recombinant enzyme, SDS-PAGE and amino acid sequence calculation) [Fujitani 2006]
Molecular weight in Arabidopsis thaliana: 35000 Da (2 * 35000, about, recombinant enzyme, SDS-PAGE and amino acid sequence calculation) [Fujitani 2006]; 60000 Da (recombinant enzyme, gel filtration) [Fujitani 2006]
pH optimum in Arabidopsis thaliana: 8.5 [Fujitani 2006]
pH range in Arabidopsis thaliana: 8-9.5 (high activity within this range) [Fujitani 2006]
Temperature optimum in Arabidopsis thaliana: 37 °C (assay at) [Fujitani 2006]
Cloning in Arabidopsis thaliana: DNA and amino acid sequence determination and analysis, expression of His-tagged enzyme in Escherichia coli strain BL21(DE3) [Fujitani 2006]
Purification in Arabidopsis thaliana: recombinant His-tagged enzyme from Escherichia coli strain BL21(DE3) by nickel affinity chromatography [Fujitani 2006]

Protein in Acropora millepora: studied in [Uda 2017]
Natural substrates and products in Acropora millepora: L-serine <=> D-serine [Uda 2017]
Cofactors in Acropora millepora: pyridoxal 5'-phosphate [Uda 2017]
KM in Acropora millepora: Lineweaver-Burk kinetics [Uda 2017]; 7.71 mM for L-serine (pH 8.0, 30°C, recombinant wild-type enzyme) [Uda 2017]; 8.48 mM for D-serine (pH 8.0, 30°C, recombinant wild-type enzyme) [Uda 2017]; 19.2 mM for L-serine (pH 8.0, 30°C, recombinant mutant P150S/P151S/F152S) [Uda 2017]; 21.4 mM for D-serine (pH 8.0, 30°C, recombinant mutant P151S/F152S) [Uda 2017]; 28.9 mM for D-serine (pH 8.0, 30°C, recombinant mutant P150S/P151S/F152S) [Uda 2017]; 42.6 mM for L-serine (pH 8.0, 30°C, recombinant mutant P151S/F152S) [Uda 2017]
kcat in Acropora millepora: 0.00264 s-1 for L-serine (pH 8.0, 30°C, recombinant mutant P150S/P151S/F152S) [Uda 2017]; 0.00366 s-1 for D-serine (pH 8.0, 30°C, recombinant mutant P151S/F152S) [Uda 2017]; 0.00392 s-1 for D-serine (pH 8.0, 30°C, recombinant mutant P150S/P151S/F152S) [Uda 2017]; 0.00861 s-1 for L-serine (pH 8.0, 30°C, recombinant mutant P151S/F152S) [Uda 2017]; 0.0414 s-1 for L-serine (pH 8.0, 30°C, recombinant wild-type enzyme) [Uda 2017]; 0.0551 s-1 for D-serine (pH 8.0, 30°C, recombinant wild-type enzyme) [Uda 2017]
kcat/KM in Acropora millepora: 0.000137 mM-1 s-1 for D-serine (pH 8.0, 30°C, recombinant mutant P150S/P151S/F152S) [Uda 2017]; 0.000138 mM-1 s-1 for L-serine (pH 8.0, 30°C, recombinant mutant P150S/P151S/F152S) [Uda 2017]; 0.000174 mM-1 s-1 for D-serine (pH 8.0, 30°C, recombinant mutant P151S/F152S) [Uda 2017]; 0.000205 mM-1 s-1 for L-serine (pH 8.0, 30°C, recombinant mutant P151S/F152S) [Uda 2017]; 0.00538 mM-1 s-1 for L-serine (pH 8.0, 30°C, recombinant wild-type enzyme) [Uda 2017]; 0.0065 mM-1 s-1 for D-serine (pH 8.0, 30°C, recombinant wild-type enzyme) [Uda 2017]
Function in Acropora millepora: evolution (SerRs and AspRs are not separated by their racemase functions and form a serine/aspartate racemase family cluster based on phylogenetic analysis, the organism has two paralogous genes, SerR and AspR. The presence of the triple serine loop region in both AspRs and SerRs leads to greater AspR activity while removing the triple serine loop region results in almost complete loss of AspR activity) [Uda 2017]; role of individual residues at position 150-152, overview [Uda 2017]
Variants in Acropora millepora: introducing the triple serine loop region into SerRs promotes aspartate racemization [Uda 2017]; P150S/P151S/F152S (site-directed mutagenesis, the mutant shows altered substrate specificity and activity compared to the wild-type enzyme) [Uda 2017]; P151S/F152S (site-directed mutagenesis, the mutant shows altered substrate specificity and activity compared to the wild-type enzyme) [Uda 2017]
pH optimum in Acropora millepora: 8 (assay at) [Uda 2017]
Temperature optimum in Acropora millepora: 30 °C (assay at) [Uda 2017]
Cloning in Acropora millepora: sequence comparisons and phylogenetic tree [Uda 2017]
Names used in Acropora millepora: SerR [Uda 2017]

Protein in Schizosaccharomyces pombe: sry1 (O59791) [Yamauchi 2009, Goto 2009]; studied in [Harty 2014]
Reaction and mechanism in Schizosaccharomyces pombe: L-serine = D-serine (reaction mechanism, overview) [Yamauchi 2009]; L-serine = D-serine (substrate recognition mechanism and catalytic mechanisms of both reactions, the racemization and the dehydration of serine, residues Lys57 and Ser82 located on the protein and solvent sides, respectively, with respect to the cofactor plane, are acid-base catalysts that shuttle protons to the substrate. Racemization mechanism via carbanion intermediate, alpha-aminoacrylate intermediate, and pyridoxal 5'-phosphate-lysine-D-alanine Schiff base) [Goto 2009]; L-serine = D-serine (two-base racemization mechanism, overview. The enzyme utilizes a two-base mechanism wherein one enantiospecific Broensted base abstracts the proton from the L-Ser-pyridoxal 5'-phosphate aldimine and the conjugate acid of a second enantiospecific Bronsted base protonates the intermediate to form the D-Ser-pyridoxal 5'-phosphate aldimine, and vice versa) [Harty 2014]
Natural substrates and products in Schizosaccharomyces pombe: L-serine -> D-serine [Yamauchi 2009, Harty 2014]; L-serine <=> D-serine [Goto 2009]; the enzyme catalyzes both the racemization and alpha,beta-elimination reaction of L- and D-serine to yield pyruvate and ammonia [Harty 2014]
Substrates and products in Schizosaccharomyces pombe: L-serine <=> D-serine (on binding of the substrate, the small domain rotates toward the large domain to close the active site, substrate binding structure, Lys57 is the catalytic residue of the wild-type enzyme, overview) [Goto 2009]; the enzyme also catalyzes the dehydration of D- and L-serine resulting in pyruvate [Goto 2009]
Cofactors in Schizosaccharomyces pombe: pyridoxal 5'-phosphate [Yamauchi 2009]; pyridoxal 5'-phosphate (dependent on, binding structure, overview) [Goto 2009]; pyridoxal 5'-phosphate (dependent on) [Harty 2014]
Metals and ions in Schizosaccharomyces pombe: Mg2+ (as MgATP2-, activates) [Goto 2009]; Ca2+ (activates) [Harty 2014]; Mg2+ (activates) [Harty 2014]
Activators (+) in Schizosaccharomyces pombe: ATP (as MgATP2-, the ATP binding site is located at the domain and the subunit interface) [Goto 2009]; ATP [Harty 2014]
Inhibitors (-) in Schizosaccharomyces pombe: AMP-PCP (Mg-AMP-PCP is bound to the groove formed at the intersection between the domain interface and the subunit interface, structure and binding mode, overview. The binding of Mg-AMP-PCP to the enzyme in the open form does not induce a subunit conformational change, but, interestingly, changes the relative orientation between the two subunits) [Goto 2009]; alpha-(hydroxymethyl)-L-serine (substrate-product analogue, a modest, linear mixed-type inhibitor of serine racemase) [Harty 2014]; substrate-product analogue inhibitors of racemases may only be effective when the active site is capacious and/or plastic, or when the inhibitor is sufficiently flexible [Harty 2014]
Ki in Schizosaccharomyces pombe: 167 mM for alpha-(hydroxymethyl)-L-serine (pH and temperature not specified in the publication) [Harty 2014]
KM in Schizosaccharomyces pombe: 19 mM for L-serine (pH and temperature not specified in the publication) [Harty 2014]
Variants in Schizosaccharomyces pombe: the yeast enzyme is covalently modified with dehydroalanine derived from its natural substrate serine, giving a serine racemase with catalytically active lysinoalanyl residue. The modification is not reversed by incubation in 20 mM potassium phosphate buffer, pH 7.2, without serine for several days at room temperature. The enzyme remains partially active even though its essential Lys57 inherently forming a Schiff base with the coenzyme pyridoxal 5'-phosphate is converted to N(6)-(R-2-amino-2-carboxyethyl)-L-lysyl (lysino-D-alanyl) residue. The alpha-amino group of the D-alanyl moiety of the lysino-D-alanyl residue serves as a catalytic base in the same manner asthe epsilon-amino group of Lys57 of the original enzyme. The specific activities of modified spSR for L-serine racemization and L-serine dehydration are 54%, and 68%, respectively, of those of the original spSR [Yamauchi 2009]; construction of a modified enzyme, which has a unique lysino-D-alanyl residue at the active site, and also exhibits catalytic activities. The substrate serine is actually trapped in the active site of the modified enzyme, suggesting that the lysino-D-alanyl residue acts as a catalytic base in the same manner as inherent Lys57 of the wild-type enzyme [Goto 2009]; S82A (site-directed mutagenesis) [Goto 2009]
Subunits in Schizosaccharomyces pombe: enzyme monomer and dimer structures, three-dimensional structure, overview. Structural model of external aldimine of the wild-type enzyme [Goto 2009]
Crystal structure in Schizosaccharomyces pombe: native and modified enzyme, X-ray diffraction structure determination and analysis at 1.7 A resolution [Yamauchi 2009]; free wild-type enzyme, wild-type enzyme in complex with the ATP analogue AMP-PCP, and the modified enzyme in complex with serine, vapor diffusion method at 20°C, 0.003 ml of protein solution with 2.2 mg/ml protein and 10 mM Tris-HCl buffer, pH 8.0, are mixed with an equal volume of reservoir solution containing 28% w/v PEG 4000, 200 mM sodium acetate, and 100 mM Tris-HCl, pH 8.5, and equilibrated against 450 ml of the reservoir solution, for the ligand complexed enzyme, 10 mM AMP-PCP and 0.2 M MgCl2 are added, X-ray diffraction structure determination and analysis at at 1.7 A, 1.9 A, and 2.2 A resolution, respectively [Goto 2009]

Protein in Caenorhabditis elegans: serr-1 (Q93968) [Katane 2016]
Natural substrates and products in Caenorhabditis elegans: the enzyme does not appear to metabolize D- and L-Ser in vivo [Katane 2016]
Substrates and products in Caenorhabditis elegans: L-alanine <=> D-alanine (very low activity) [Katane 2016]; L-aspartate <=> D-aspartate (low activity) [Katane 2016]; L-serine <=> D-serine [Katane 2016]; L-threo-3-hydroxyaspartate <=> D-threo-3-hydroxyaspartate (i.e. L-THA, Ser racemase shows activity toward D,L-THA and L-THA, D-THA cannot act as a substrate and/or inhibitor for the enzyme. The highest level of activity is detected with L-THA) [Katane 2016]; the recombinant enzyme T01H8.2 expressed in Escherichia coli exhibits Ser racemase activity in addition to low, but detectable, Asp and Ala racemase activities in vitro. T01H8.2 shows dehydratase activity toward several hydroxyamino acids in addition to racemase activity. The enzyme does not appear to metabolize D- and L-Ser in vivo. Substrate specificity, overview. No activity on L-Glu [Katane 2016]; rac-threo-3-hydroxyaspartate -> D-threo-3-hydroxyaspartate (i.e. L-THA, Ser racemase shows activity toward D,L-THA and L-THA, D-THA cannot act as a substrate and/or inhibitor for the enzyme. The highest level of activity is detected with L-THA) [Katane 2016]
Cofactors in Caenorhabditis elegans: pyridoxal 5'-phosphate [Katane 2016]
Metals and ions in Caenorhabditis elegans: Mg2+ (activates) [Katane 2016]
Activators (+) in Caenorhabditis elegans: ATP (activates) [Katane 2016]; EDTA has no significant effect on enzyme activity [Katane 2016]
Inhibitors (-) in Caenorhabditis elegans: EDTA has no significant effect on enzyme activity. No inhibition by D-threo-3-hydroxyaspartate [Katane 2016]
KM in Caenorhabditis elegans: 6.12 mM for L-serine (recombinant enzyme, pH 8.0, 30°C) [Katane 2016]
kcat in Caenorhabditis elegans: 0.357 s-1 for L-serine (recombinant enzyme, pH 8.0, 30°C) [Katane 2016]
kcat/KM in Caenorhabditis elegans: 0.058 mM-1 s-1 for L-serine (recombinant enzyme, pH 8.0, 30°C) [Katane 2016]
Specific activity in Caenorhabditis elegans: comparison of racemase activity of recombinant T01H8.2 and human Ser racemase toward several L-amino acids [Katane 2016]; 0.00146 µmol/min/mg (purified recombinant enzyme, L-Ser racemase activity, pH 8.0, 30°C) [Katane 2016]
Function in Caenorhabditis elegans: physiological function (the mammalian Ser racemase homologue encoded by T01H8.2 from Caenorhabditis elegans exhibits racemase activity, it also shows dehydratase activity toward several hydroxyamino acids. The enzyme is not critical for Ser metabolism in vico. T01H8.2 Ser, Asp, and Ala racemase activities are one to two orders of magnitude lower than those of human Ser racemase. Other than the T01H8.2 gene, there is no known gene within the Caenorhabditis elegans genome that is orthologous to a Ser racemase gene, therefore, D-Ser may be biosynthesized by an enzyme(s) that does not belong to the Ser racemase family, or an enzyme that has not yet been classified as a member of this family.T01H8.2 exhibit higher dehydratase activity toward L-THA in vitro, T01H8.2 might play a role in the metabolism of this amino acid in vivo. T01H8.2-mediated dehydration of diet-derived L-THA may be necessary to avoid toxicity) [Katane 2016]
Variants in Caenorhabditis elegans: T01H8.2 deletion allele (tm1988) [Katane 2016]
pH optimum in Caenorhabditis elegans: 8 (assay at) [Katane 2016]
Temperature optimum in Caenorhabditis elegans: 30 °C (assay at) [Katane 2016]
Cloning in Caenorhabditis elegans: gene T01H8.2, DNA and amino acid sequence determination and analysis, recombinant expression of C-terminally His-tagged enzyme in Escherichia coli. Other than the T01H8.2 gene, there is no known gene within the Caenorhabditis elegans genome that is orthologous to a Ser racemase gene [Katane 2016]
Purification in Caenorhabditis elegans: recombinant His-tagged enzyme from Escherichia coli by nickel affinity chromatography and dialysis, to near homogeneity [Katane 2016]
Names used in Caenorhabditis elegans: T01H8.2 [Katane 2016]

Protein in Crassostrea gigas: A0A0U5AKI6 [Uda 2017]
Natural substrates and products in Crassostrea gigas: L-serine <=> D-serine [Uda 2017]
Cofactors in Crassostrea gigas: pyridoxal 5'-phosphate [Uda 2017]
KM in Crassostrea gigas: Lineweaver-Burk kinetics [Uda 2017]; 12.7 mM for D-serine (pH 8.0, 30°C, recombinant mutant P150S/P151S/Y152S) [Uda 2017]; 15.1 mM for L-serine (pH 8.0, 30°C, recombinant mutant P150S/P151S/Y152S) [Uda 2017]; 21.5 mM for L-serine (pH 8.0, 30°C, recombinant wild-type enzyme) [Uda 2017]; 29.3 mM for D-serine (pH 8.0, 30°C, recombinant wild-type enzyme) [Uda 2017]
kcat in Crassostrea gigas: 0.00178 s-1 for L-serine (pH 8.0, 30°C, recombinant wild-type enzyme) [Uda 2017]; 0.00211 s-1 for D-serine (pH 8.0, 30°C, recombinant wild-type enzyme) [Uda 2017]; 0.00423 s-1 for D-serine (pH 8.0, 30°C, recombinant mutant P150S/P151S/Y152S) [Uda 2017]; 0.00488 s-1 for L-serine (pH 8.0, 30°C, recombinant mutant P150S/P151S/Y152S) [Uda 2017]
kcat/KM in Crassostrea gigas: 0.000324 mM-1 s-1 for L-serine (pH 8.0, 30°C, recombinant mutant P150S/P151S/Y152S) [Uda 2017]; 0.000338 mM-1 s-1 for D-serine (pH 8.0, 30°C, recombinant mutant P150S/P151S/Y152S) [Uda 2017]; 0.000728 mM-1 s-1 for D-serine (pH 8.0, 30°C, recombinant wild-type enzyme) [Uda 2017]; 0.000827 mM-1 s-1 for L-serine (pH 8.0, 30°C, recombinant wild-type enzyme) [Uda 2017]
Function in Crassostrea gigas: evolution (SerRs and AspRs are not separated by their racemase functions and form a serine/aspartate racemase family cluster based on phylogenetic analysis, the organism has two paralogous genes, SerR and AspR. The presence of the triple serine loop region in both AspRs and SerRs leads to greater AspR activity while removing the triple serine loop region results in almost complete loss of AspR activity) [Uda 2017]; role of individual residues at position 150-152, overview [Uda 2017]
Variants in Crassostrea gigas: introducing the triple serine loop region into SerRs promotes aspartate racemization [Uda 2017]; P150S/P151S/Y152S (site-directed mutagenesis, the mutant shows altered substrate specificity and activity compared to the wild-type enzyme) [Uda 2017]
pH optimum in Crassostrea gigas: 8 (assay at) [Uda 2017]
Temperature optimum in Crassostrea gigas: 30 °C (assay at) [Uda 2017]
Cloning in Crassostrea gigas: sequence comparisons and phylogenetic tree [Uda 2017]
Names used in Crassostrea gigas: SerR [Uda 2017]

Protein in Penaeus monodon: A0A0U4MRI4 [Uda 2017]
Natural substrates and products in Penaeus monodon: L-serine <=> D-serine [Uda 2017]
Cofactors in Penaeus monodon: pyridoxal 5'-phosphate [Uda 2017]
KM in Penaeus monodon: Lineweaver-Burk kinetics [Uda 2017]; 119 mM for D-serine (pH 8.0, 30°C, recombinant wild-type enzyme) [Uda 2017]; 125 mM for L-serine (pH 8.0, 30°C, recombinant mutant H150S/P151S/F152S) [Uda 2017]; 146 mM for L-serine (pH 8.0, 30°C, recombinant wild-type enzyme) [Uda 2017]; 252 mM for D-serine (pH 8.0, 30°C, recombinant mutant H150S/P151S/F152S) [Uda 2017]
kcat in Penaeus monodon: 0.00772 s-1 for D-serine (pH 8.0, 30°C, recombinant wild-type enzyme) [Uda 2017]; 0.00871 s-1 for L-serine (pH 8.0, 30°C, recombinant wild-type enzyme) [Uda 2017]; 0.0335 s-1 for L-serine (pH 8.0, 30°C, recombinant mutant H150S/P151S/F152S) [Uda 2017]; 0.057 s-1 for D-serine (pH 8.0, 30°C, recombinant mutant H150S/P151S/F152S) [Uda 2017]
kcat/KM in Penaeus monodon: 0.0000559 mM-1 s-1 for L-serine (pH 8.0, 30°C, recombinant wild-type enzyme) [Uda 2017]; 0.0000651 mM-1 s-1 for D-serine (pH 8.0, 30°C, recombinant wild-type enzyme) [Uda 2017]; 0.226 mM-1 s-1 for D-serine (pH 8.0, 30°C, recombinant mutant H150S/P151S/F152S) [Uda 2017]; 0.268 mM-1 s-1 for L-serine (pH 8.0, 30°C, recombinant mutant H150S/P151S/F152S) [Uda 2017]
Function in Penaeus monodon: evolution (SerRs and AspRs are not separated by their racemase functions and form a serine/aspartate racemase family cluster based on phylogenetic analysis, the organism has two paralogous genes, SerR and AspR. The presence of the triple serine loop region in both AspRs and SerRs leads to greater AspR activity while removing the triple serine loop region results in almost complete loss of AspR activity) [Uda 2017]; role of individual residues at position 150-152, overview [Uda 2017]
Variants in Penaeus monodon: H150S/P151S/F152S (site-directed mutagenesis, the mutant shows altered substrate specificity and activity compared to the wild-type enzyme) [Uda 2017]; introducing the triple serine loop region into SerRs promotes aspartate racemization [Uda 2017]
pH optimum in Penaeus monodon: 8 (assay at) [Uda 2017]
Temperature optimum in Penaeus monodon: assay at [Uda 2017]
Cloning in Penaeus monodon: sequence comparisons and phylogenetic tree [Uda 2017]
Names used in Penaeus monodon: SerR [Uda 2017]

Protein in Roseobacter litoralis: RLO149_c015450 (F7ZG00) [Kubota 2016]
Natural substrates and products in Roseobacter litoralis: L-serine <=> D-serine [Kubota 2016]
Substrates and products in Roseobacter litoralis: the recombinant enzyme RiSR exhibits both racemization and dehydration activities exclusively towards serine. The catalytic efficiency for L-serine racemization of RiSR is 34fold higher than that of L-serine dehydration. RiSR primarily catalyses serine racemization rather than dehydration. The kcat/Km ratios of D-/L-serine and the racemization/dehydration ratio for RiSR are 0.95/1.01 and 34.4/38.3, respectively [Kubota 2016]
Cofactors in Roseobacter litoralis: pyridoxal 5'-phosphate [Kubota 2016]
Metals and ions in Roseobacter litoralis: Mg2+ (enhances both activities of RiSR, racemization and dehydration) [Kubota 2016]
Activators (+) in Roseobacter litoralis: ATP (MgATP- enhances both activities of RiSR, racemization and dehydration. At 1 mM MgATP on dehydration and racemization activities are enhanced 3fold and 13fold, respectively) [Kubota 2016]
Inhibitors (-) in Roseobacter litoralis: EDTA (abolishes racemization and dehydration activites of the enzyme) [Kubota 2016]
KM in Roseobacter litoralis: 36.8 mM for D-serine (pH 8.0, 30°C, recombinant His-tagged enzyme) [Kubota 2016]; 39 mM for L-serine (pH 8.0, 30°C, recombinant His-tagged enzyme) [Kubota 2016]
kcat in Roseobacter litoralis: 2.04 s-1 for L-serine (pH 8.0, 30°C, recombinant His-tagged enzyme) [Kubota 2016]; 2.22 s-1 for D-serine (pH 8.0, 30°C, recombinant His-tagged enzyme) [Kubota 2016]
kcat/KM in Roseobacter litoralis: 0.052 mM-1 s-1 for L-serine (pH 8.0, 30°C, recombinant His-tagged enzyme) [Kubota 2016]; 0.06 mM-1 s-1 for D-serine (pH 8.0, 30°C, recombinant His-tagged enzyme) [Kubota 2016]
Function in Roseobacter litoralis: evolution (the enzyme belongs to the fold-type II group of pyridoxal 5'-phosphate enzymes) [Kubota 2016]
Subunits in Roseobacter litoralis: x * 35000, His-tagged recombinant enzyme, SDS-PAGE [Kubota 2016]
pH optimum in Roseobacter litoralis: 8 (assay at) [Kubota 2016]
Temperature optimum in Roseobacter litoralis: 30 °C (assay at) [Kubota 2016]
Cloning in Roseobacter litoralis: DNA and amino acid sequence determination and analysis, sequence comparisons and phylogenetic analysis, recombinant expression in Escherichia coli strains JM109 and BL21(DE3) [Kubota 2016]
Purification in Roseobacter litoralis: recombinant His-tagged enzyme from Escherichia coli strain BL21(DE3) by nickel affinity chromatography and dialysis [Kubota 2016]
Names used in Roseobacter litoralis: RiSR [Kubota 2016]; RLO149_c015450 [Kubota 2016]

Protein in Hordeum vulgare: HvSR (A5HUN0) (cv. Haruna nijo) [Fujitani 2007]
Natural substrates and products in Hordeum vulgare: L-serine <=> D-serine [Fujitani 2007]
Substrates and products in Hordeum vulgare: the bifunctional enzyme catalyzes not only serine racemization but also dehydration of serine to pyruvate [Fujitani 2007]
Cofactors in Hordeum vulgare: pyridoxal 5'-phosphate (bound by Lys67, Phe66, Gly246, Ser322, and Asn94) [Fujitani 2007]
Metals and ions in Hordeum vulgare: Ca2+ (activates 3.8fold at 1 mM) [Fujitani 2007]; Mg2+ (activates 2.9fold at 1 mM, ATP reduces the activation by Mg2+) [Fujitani 2007]; Mn2+ (activates 3.8fold at 1 mM) [Fujitani 2007]; the enzyme requires pyridoxal 5'-phosphate and divalent cations such as Ca2+, Mg2+, or Mn2+, but not ATP, effects of metal ions on the enzyme's dehydration activity, overview [Fujitani 2007]
Activators (+) in Hordeum vulgare: the enzyme requires pyridoxal 5'-phosphate and divalent cations such as Ca2+, Mg2+, or Mn2+, but not ATP [Fujitani 2007]
Inhibitors (-) in Hordeum vulgare: Fe2+ (complete inhibition of racemase activity at 1 mM) [Fujitani 2007]; no inhibition by EDTA of the racemase activity [Fujitani 2007]; Ni2+ [Fujitani 2007]
Subunits in Hordeum vulgare: x * 35700, about, sequence calculation, x * 36000, recombinant enzyme, SDS-PAGE [Fujitani 2007]
Molecular weight in Hordeum vulgare: 35700 Da (x * 35700, about, sequence calculation, x * 36000, recombinant enzyme, SDS-PAGE) [Fujitani 2007]; 36000 Da (x * 35700, about, sequence calculation, x * 36000, recombinant enzyme, SDS-PAGE) [Fujitani 2007]
pH optimum in Hordeum vulgare: 8.5 (assay at) [Fujitani 2007]
Temperature optimum in Hordeum vulgare: 37 °C (assay at) [Fujitani 2007]
Cloning in Hordeum vulgare: DNA and amino acid sequence determination and analysis, phylogenetic analysis, expression of His-tagged enzyme in Escherichia coli strain BL21(DE3) [Fujitani 2007]
Purification in Hordeum vulgare: recombinant His-tagged enzyme from Escherichia coli strain BL21(DE3) by nickel affinity chromatography [Fujitani 2007]

Protein in Zea mays: F5CAQ9 [Zou 2016]
Reaction and mechanism in Zea mays: L-serine = D-serine (reversible racemization and irreversible dehydration reactions are catalyzed by eukaryotic serine racemase, overview) [Zou 2016]
Natural substrates and products in Zea mays: L-serine <=> D-serine [Zou 2016]
Cofactors in Zea mays: pyridoxal 5'-phosphate (PLP, dependent on, the PLP is bound to each monomer by forming a Schiff base with Lys67) [Zou 2016]
Function in Zea mays: evolution (the enzyme from Zea mays belongs to the type II PLP-dependent enzymes and differs from the enzyme of a vancomycin-resistant bacterium) [Zou 2016]; structural comparison with Rattus norvegicus and Schizosaccharomyces pombe serine racemases reveals a similar arrangement of active-site residues but a different orientation of the C-terminal helix, structure modeling, overview. Active site structure comparisons [Zou 2016]; physiological function (the enzyme is responsible for D-serine biosynthesis in vivo) [Zou 2016]
Source tissue in Zea mays: leaf [Zou 2016]
Subunits in Zea mays: homodimer (2 * 35000, recombinant His6-tagged enzyme, SDS-PAGE) [Zou 2016]
Molecular weight in Zea mays: 82000 Da (recombinant His6-tagged enzyme, gel filtration) [Zou 2016]
Crystal structure in Zea mays: purified recombinant His6-tagged enzyme, hanging drop vapour diffusion method, mixing of 0.001 ml of 10 mg/ml protein in 20 mM Tris-HCl, 100 mM NaCl, 10% glycerol, pH 8.0, with 0.001 ml of reservoir solution containing 0.2 M calcium acetate, 0.1 M sodium cacodylate, pH 6.5, 18% PEG 8000, equilibration agains 0.2 ml of reservoir solution, at 4°C, X-ray diffraction structure determination and analysis at 2.1 A resolution, molecular replacement based on the Rattus norvegicus serine racemase, PDB ID 3hmk [Zou 2016]
Cloning in Zea mays: sequence comparisons, cloning from leaf DNA, recombinant expression of C-terminally His6-tagged enzyme in Escherichia coli strain BL21(DE3) [Zou 2016]
Purification in Zea mays: recombinant His6-tagged enzyme from Escherichia coli strain BL21(DE3) by nickel affinity chromatography and ultrafiltration [Zou 2016]
Names used in Zea mays: Zm-SR [Zou 2016]; ZmSR [Zou 2016]

Protein in Streptomyces garyphalus: isozymes I and II [Svensson 1981]
Substrates and products in Streptomyces garyphalus: D-alanine <=> L-alanine [Svensson 1981]; D-serine <=> L-serine [Svensson 1981]; L-alanine <=> D-alanine [Svensson 1981]; L-serine <=> D-serine [Svensson 1981]
Cofactors in Streptomyces garyphalus: pyridoxal 5'-phosphate (both isozyme I and II) [Svensson 1981]
Inhibitors (-) in Streptomyces garyphalus: hydroxylamine [Svensson 1981]; not inhibitory: D-cycloserine [Svensson 1981]
KM in Streptomyces garyphalus: 35 mM for L-serine [Svensson 1981]; 111 mM for L-alanine [Svensson 1981]
Subunits in Streptomyces garyphalus: x * 93000, isozyme I, x * 73000, isozyme II, SDS-PAGE [Svensson 1981]
Molecular weight in Streptomyces garyphalus: 73000 Da (x * 93000, isozyme I, x * 73000, isozyme II, SDS-PAGE) [Svensson 1981]; 93000 Da (x * 93000, isozyme I, x * 73000, isozyme II, SDS-PAGE) [Svensson 1981]
Purification in Streptomyces garyphalus: purification of isozyme I, partial purification of isozyme II [Svensson 1981]

Protein in Clostridioides difficile: i.e. Peptoclostridium difficile [Shrestha 2017]
Natural substrates and products in Clostridioides difficile: L-serine <=> D-serine [Shrestha 2017]
Substrates and products in Clostridioides difficile: L-serine <=> D-serine (alanine racemase 2, Alr2, converts L-serine to an approximately equal amount of D-serine. When tested with D-serine, Alr2 does not convert as much, and nearly 75% of the D-serine remains in the D-form) [Shrestha 2017]
Cofactors in Clostridioides difficile: pyridoxal 5'-phosphate (dependent on) [Shrestha 2017]
KM in Clostridioides difficile: 14 mM for L-serine (pH 7.5, 37°C, recombinant wild-type enzyme) [Shrestha 2017]; 17 mM for L-serine (pH 7.5, 37°C, recombinant mutant K39A) [Shrestha 2017]
Function in Clostridioides difficile: Alr2 racemase is the sixth most highly expressed gene during Clostridium difficile spore formation [Shrestha 2017]; physiological function (many endospore-forming bacteria embed alanine racemases into their spore coats, and these enzymes are thought to convert the L-alanine germinant into D-alanine, a spore germination inhibitor. Clostridium difficile spores can respond to a diverse set of amino acid co-germinants and alanine racemase 2, Alr2, EC 5.1.1.1, can accommodate serine as a substrate. L-alanine is a co-germinant, and D-alanine also functions as a co-germinant. L- and D-serine are also co-germinants for Clostridium difficile spores. Only the L-form of alanine can trigger spore germination when added with taurocholic acid. Gene alr2 is dispensable for germination in response to L-alanine but essential for germination in response to D-alanine) [Shrestha 2017]
Variants in Clostridioides difficile: K39A (site-directed mutagenesis, kinetically inactive mutant, the mutation disrupts the binding of the co-factor that is essential for catalysis (pyridoxal 5'-phosphate), the mutant shows altered binding kinetics with L-alanine and D-alanine, weak binding to L- and D-serine) [Shrestha 2017]
pH optimum in Clostridioides difficile: 7.5 (assay at) [Shrestha 2017]
Temperature optimum in Clostridioides difficile: 37 °C (assay at) [Shrestha 2017]
Cloning in Clostridioides difficile: gene alr2, recombinant expression of wild-type and mutant enzymes in Escherichia coli strain BL21(DE3) [Shrestha 2017]
Purification in Clostridioides difficile: recombinant wild-type and mutant enzymes from Escherichia coli strain BL21(DE3) by nickel affinity chromatography, dialysis, and gel filtration [Shrestha 2017]

References:
[Svensson 1981] Svensson, M.L.; Gatenbeck, S. The presence of two serine racemases in Streptomyces garyphalus, a D-cycloserine producer (1981), Arch. Microbiol., 129, 213-215.
[Fujitani 2006] Fujitani, Y.; Nakajima, N.; Ishihara, K.; Oikawa, T.; Ito, K.; Sugimoto, M. Molecular and biochemical characterization of a serine racemase from Arabidopsis thaliana (2006), Phytochemistry, 67, 668-674.
[Fujitani 2007] Fujitani, Y.; Horiuchi, T.; Ito, K.; Sugimoto, M. Serine racemases from barley, Hordeum vulgare L., and other plant species represent a distinct eukaryotic group: gene cloning and recombinant protein characterization (2007), Phytochemistry, 68, 1530-1536.
[Sugimoto 2009] Sugimoto, M.; Sakamoto, W.; Fujitani, Y. Localization and expression of serine racemase in Arabidopsis thaliana (2009), Amino Acids, 36, 587-590.
[Yamauchi 2009] Yamauchi, T.; Goto, M.; Wu, H.Y.; Uo, T.; Yoshimura, T.; Mihara, H.; Kurihara, T.; Miyahara, I.; Hirotsu, K.; Esaki, N. Serine racemase with catalytically active lysinoalanyl residue (2009), J. Biochem., 145, 421-424.
[Goto 2009] Goto, M.; Yamauchi, T.; Kamiya, N.; Miyahara, I.; Yoshimura, T.; Mihara, H.; Kurihara, T.; Hirotsu, K.; Esaki, N. Crystal structure of a homolog of mammalian serine racemase from Schizosaccharomyces pombe (2009), J. Biol. Chem., 284, 25944-25952.
[Harty 2014] Harty, M.; Nagar, M.; Atkinson, L.; Legay, C.M.; Derksen, D.J.; Bearne, S.L. Inhibition of serine and proline racemases by substrate-product analogues (2014), Bioorg. Med. Chem. Lett., 24, 390-393.
[Zou 2016] Zou, L.; Song, Y.; Wang, C.; Sun, J.; Wang, L.; Cheng, B.; Fan, J. Crystal structure of maize serine racemase with pyridoxal 5-phosphate (2016), Acta Crystallogr. Sect. F, 72, 165-171 .
[Uda 2017] Uda, K.; Abe, K.; Dehara, Y.; Mizobata, K.; Edashige, Y.; Nishimura, R.; Radkov, A.D.; Moe, L.A. Triple serine loop region regulates the aspartate racemase activity of the serine/aspartate racemase family (2017), Amino Acids, 49, 1743-1754 .
[Katane 2016] Katane, M.; Saitoh, Y.; Uchiyama, K.; Nakayama, K.; Saitoh, Y.; Miyamoto, T.; Sekine, M.; Uda, K.; Homma, H. Characterization of a homologue of mammalian serine racemase from Caenorhabditis elegans the enzyme is not critical for the metabolism of serine invivo (2016), Genes Cells, 21, 966-977 .
[Shrestha 2017] Shrestha, R.; Lockless, S.W.; Sorg, J.A. A Clostridium difficile alanine racemase affects spore germination and accommodates serine as a substrate (2017), J. Biol. Chem., 292, 10735-10742 .
[Kubota 2016] Kubota, T.; Shimamura, S.; Kobayashi, T.; Nunoura, T.; Deguchi, S. Distribution of eukaryotic serine racemases in the bacterial domain and characterization of a representative protein in Roseobacter litoralis Och 149 (2016), Microbiology, 162, 53-61 .